Curated lipid reactions of one Homo sapiens enzyme (SwissLipids):

- 2 [Fe(II)-cytochrome b5] + an N-acylsphing-4-enine + 2 H(+) + O2 => 2 [Fe(III)-cytochrome b5] + an N-acyl-sphinga-4E,14Z-dienine + 2 H2O [RHEA:63929]
- 2 [Fe(II)-cytochrome b5] + 2 H(+) + N-(hexanoyl)sphing-4-enine + O2 => 2 [Fe(III)-cytochrome b5] + 2 H2O + N-hexanoyl-sphinga-4E,14Z-dienine [RHEA:63941]

This is FADS3 (Fatty acid desaturase 3, Q9Y5Q0), Homo sapiens.